Organism: Escherichia coli O17:K52:H18 (strain UMN026 / ExPEC)

Sub-pathway: L-histidine from 5-phospho-alpha-D-ribose 1-diphosphate
Step 1 of 9: ATP phosphoribosyltransferase, gene hisG (ECUMN_2361), UniProt B7NC59, EC 2.4.2.17
  1-(5-phospho-beta-D-ribosyl)-ATP + diphosphate = 5-phospho-alpha-D-ribose 1-diphosphate + ATP [RHEA:18473]
  Cofactors: Mg(2+)
  Regulation: Feedback inhibited by histidine.
  Location: Cytoplasm
  Function: Catalyzes the condensation of ATP and 5-phosphoribose 1-diphosphate to form N'-(5'-phosphoribosyl)-ATP (PR-ATP). Has a crucial role in the pathway because the rate of histidine biosynthesis seems to be controlled primarily by regulation of HisG enzymatic activity.
  Evidence for the pathway: by sequence model
Step 4 of 9: 1-(5-phosphoribosyl)-5-[(5-phosphoribosylamino)methylideneamino] imidazole-4-carboxamide isomerase, gene hisA (ECUMN_2366), UniProt B7NC64, EC 5.3.1.16
  1-(5-phospho-beta-D-ribosyl)-5-[(5-phospho-beta-D-ribosylamino)methylideneamino]imidazole-4-carboxamide = 5-[(5-phospho-1-deoxy-D-ribulos-1-ylimino)methylamino]-1-(5-phospho-beta-D-ribosyl)imidazole-4-carboxamide [RHEA:15469]
  Location: Cytoplasm
  Evidence for the pathway: by sequence model
Step 5 of 9: Imidazole glycerol phosphate synthase subunit HisF, gene hisF (ECUMN_2367), UniProt B7NC65, EC 4.3.2.10
  5-[(5-phospho-1-deoxy-D-ribulos-1-ylimino)methylamino]-1-(5-phospho-beta-D-ribosyl)imidazole-4-carboxamide + L-glutamine = D-erythro-1-(imidazol-4-yl)glycerol 3-phosphate + 5-amino-1-(5-phospho-beta-D-ribosyl)imidazole-4-carboxamide + L-glutamate + H(+) [RHEA:24793]
  Location: Cytoplasm
  Function: IGPS catalyzes the conversion of PRFAR and glutamine to IGP, AICAR and glutamate. The HisF subunit catalyzes the cyclization activity that produces IGP and AICAR from PRFAR using the ammonia provided by the HisH subunit.
  Evidence for the pathway: by sequence model
Step 7 of 9: Histidinol-phosphate aminotransferase, gene hisC (ECUMN_2363), UniProt B7NC61, EC 2.6.1.9
  L-histidinol phosphate + 2-oxoglutarate = 3-(imidazol-4-yl)-2-oxopropyl phosphate + L-glutamate [RHEA:23744]
  Cofactors: pyridoxal 5'-phosphate
  Evidence for the pathway: by sequence model

Pathway: L-histidine biosynthesis (amino-acid biosynthesis) in Escherichia coli O17:K52:H18 (strain UMN026 / ExPEC).
